Receptor-interacting serine/threonine-protein kinase 2 (gene RIPK2, UniProt O43353, HMDBP01505, locus 8q21); also called CARD-containing IL-1 beta ICE-kinase, CARD-containing interleukin-1 beta-converting enzyme-associated kinase, RIP-2, RIP-like-interacting CLARP kinase, Receptor-interacting protein 2

Organism: Homo sapiens
Type: enzyme
EC: 2.7.11.1, 2.7.10.2
Location: Cytoplasm (Probable)
General function: Involved in protein binding
Specific function: Activates pro-caspase-1 and pro-caspase-8. Potentiates CASP8-mediated apoptosis. Activates NF-kappa-B
Domains: Pkinase (PF00069), CARD (PF00619)

Associated metabolites
Adenosine triphosphate; ADP

Gene Ontology
Component: intracellular; cytoplasm; intracellular part; cell part
Function: catalytic activity; protein kinase activity; protein serine/threonine kinase activity; transferase activity, transferring phosphorus-containing groups; kinase activity; nucleoside binding; purine nucleoside binding; adenyl nucleotide binding; adenyl ribonucleotide binding; atp binding; protein binding; transferase activity; binding
Process: positive regulation of apoptosis; protein amino acid phosphorylation; metabolic process; cellular metabolic process; phosphorus metabolic process; phosphate metabolic process; regulation of cellular process; regulation of apoptosis; regulation of biological process; biological regulation; phosphorylation; regulation of cell death; regulation of programmed cell death

References
PMID 15489334, PMID 18669648, PMID 18691976, PMID 19369195, PMID 17525332, PMID 12975309, PMID 16421571, PMID 17344846, PMID 17192257, PMID 9575181, PMID 9642260, PMID 9705938, PMID 19592251